GCN1 (GCN1 general control of amino-acid synthesis 1-like 1 (yeast))
Signalling relations curated in SPIKE. Organism: Homo sapiens.

- Upstream: MYC activates (+) GCN1 by transcription regulation. MYC putative target genes [Zeller 2006, PMID 17093053]
- Interacts with: NEK6 (IP) [PMID 17353931]; BRF2 (Y2H) [PMID 17145710, 17353931]; PTP4A3 (Y2H) [PMID 17145710, 17353931]; WIPI2 (IP) [PMID 20562859]; TSC22D1 (Y2H) [PMID 17145710, 17353931]; MAST2 (IP) [PMID 17353931]; IKBKG (Y2H) [PMID 14743216, 17145710]; RELA (Y2H) [PMID 14743216, 17145710]; YWHAZ [PMID 15161933]; MAGEA6 (IP) [PMID 17353931]; TNFRSF14 (IP) [PMID 17353931]; TNFRSF1B (Y2H) [PMID 14743216, 17145710]; TNFRSF1A (Y2H) [PMID 14743216, 17145710]; MYC (IP) [PMID 17353931]; RAB5IF (Y2H) [PMID 17145710, 17353931]; MAGED1 (Y2H) [PMID 17145710, 17353931]; CASP4 (IP) [PMID 17353931]